Curated lipid reactions of one Mus musculus enzyme (SwissLipids):

- sphinganine + ATP => ADP + sphinganine 1-phosphate + H+ [RHEA:15466]
- ATP + sphing-4-enine => ADP + H+ + sphing-4-enine 1-phosphate [RHEA:35848]
- 4-hydroxysphinganine + ATP => phytosphingosine 1-phosphate + H+ + ADP [RHEA:33564]

The entry described above is Sphk2 (Sphingosine kinase 2, Q9JIA7), Mus musculus.